Identification of novel targets of miR-622 in hepatocellular carcinoma reveals common regulation of cooperating genes and outlines the oncogenic role of zinc finger CCHC-type containing 11
Identification of novel targets of miR-622 in hepatocellular carcinoma reveals common regulation of cooperating genes and outlines the oncogenic role of zinc finger CCHC-type containing 11. Anne Gaza, et al. Neoplasia. 2021 May;23(5):502-514. PMC8099721, F1

Common binding sites in cooperating genes suggest miR-622 to function as a superior pathway regulator in HCC. (A) In silico screening strategy for identification of further drug resistance and/or stemness related target genes of miR-622 in HCC. Potential novel miR-622 targets were predicted applying miR-target interaction databases ("miRTarBase 2020"; "miRDB"; "TargetScan"; "miRNAMAP 2.0), "string" pathway analysis, and comprehensive literature search applying Medline/PubMed (key terms: "cancer", "stemness", "drug resistance", "liver cancer", "hepatocellular carcinoma" and "microRNA"). (B) Hypothesis of potential regulation of both LIN28A and ZCCHC11 by miR-622 in HCC. Binding of let-7 precursors (pre-let-7) by LIN28A and subsequent oligouridylation by its cooperating partner ZCCHC11 was described to induce depletion of let-7-miRNA .

Text mining of the figure suggests these Homo sapiens genes: MIR622, LIN28A, NDUFA13, KRAS, CCNJ, SACK1B, PRKACA, CXCR4, MAP4K4, CMTM3, FLRT3, RAB14, LUM
Text mining of the figure suggests these Mus musculus genes: Lin28a, Kras, Ccnj, Sack1b, Prkaca, Cxcr4, Map4k4, Cmtm3, Flrt3, Rab14, Myc, Lum
